Reaction: 4-methyl-2-oxopentanoate:ferredoxin oxidoreductase (decarboxylating; CoA-3-methylbutanoylating)
KEGG reaction R08566

[Equation]
4-Methyl-2-oxopentanoate + CoA + 2 Oxidized ferredoxin <=> 3-Methylbutanoyl-CoA + CO2 + 2 Reduced ferredoxin + H+

[Compounds]
- CoA (C00010, C21H36N7O16P3S)
- CO2 (C00011, CO2)
- H+ (C00080, H)
- Reduced ferredoxin (C00138)
- Oxidized ferredoxin (C00139)
- 4-Methyl-2-oxopentanoate (C00233, C6H10O3)
- 3-Methylbutanoyl-CoA (C02939, C26H44N7O17P3S)

[Substrate-product pairs]
- CoA / 3-Methylbutanoyl-CoA (RC00004)
- 4-Methyl-2-oxopentanoate / 3-Methylbutanoyl-CoA (RC02833)

[Pathways]
- Valine, leucine and isoleucine degradation (map00280)
- Metabolic pathways (map01100)
- 2-Oxocarboxylic acid metabolism (map01210)

[Enzymes]
- 3-methyl-2-oxobutanoate dehydrogenase (ferredoxin) (EC 1.2.7.7)

[Orthologs]
- 2-oxoisovalerate ferredoxin oxidoreductase alpha subunit (vorA, K00186)
- 2-oxoisovalerate ferredoxin oxidoreductase beta subunit (vorB, K00187)
- 2-oxoisovalerate ferredoxin oxidoreductase delta subunit (vorD, K00188)
- 2-oxoisovalerate/pyruvate ferredoxin oxidoreductase gamma subunit (vorG, porG, K00189)
